Lipoprotein biosynthesis (diacylglyceryl transfer) in Salmonella choleraesuis (strain SC-B67)

Class: Protein modification

Member: Phosphatidylglycerol--prolipoprotein diacylglyceryl transferase, gene lgt (SCH_2941), UniProt Q57KB5, EC 2.5.1.145
  L-cysteinyl-[prolipoprotein] + a 1,2-diacyl-sn-glycero-3-phospho-(1'-sn-glycerol) = an S-1,2-diacyl-sn-glyceryl-L-cysteinyl-[prolipoprotein] + sn-glycerol 1-phosphate + H(+) [RHEA:56712]
  Location: Cell inner membrane; Multi-pass membrane protein
  Function: Catalyzes the transfer of the diacylglyceryl group from phosphatidylglycerol to the sulfhydryl group of the N-terminal cysteine of a prolipoprotein, the first step in the formation of mature lipoproteins.
  Evidence for the pathway: by sequence model
